Ortholog: ninein-like protein
KEGG ortholog K16477
Symbol: NINL, NLP

Functional classification
KEGG Orthology (KO) > Brite Hierarchies > Protein families: genetic information processing > Chromosome and associated proteins
Chromosome and associated proteins > Eukaryotic type > Centrosome formation proteins > Centriole proteins

Genes in model organisms
Homo sapiens (human): NINL
Mus musculus (house mouse): Ninl
Rattus norvegicus (rat): Ninl
Danio rerio (zebrafish): ninl

References
Li J and Zhan Q. The role of centrosomal Nlp in the control of mitotic progression and tumourigenesis. Br J Cancer 104:1523-8 (2011) doi:10.1038/bjc.2011.130
Casenghi M et al. Phosphorylation of Nlp by Plk1 negatively regulates its dynein-dynactin-dependent targeting to the centrosome. J Cell Sci 118:5101-8 (2005) doi:10.1242/jcs.02622
